L-arabinose degradation via L-arabinitol in Aspergillus oryzae (Yellow koji mold)

Class: Carbohydrate degradation

Sub-pathway: D-xylulose 5-phosphate from L-arabinose (fungal route)
Step 2 of 5: L-arabinitol 4-dehydrogenase, gene ladA, UniProt Q763T4, EC 1.1.1.12
  L-arabinitol + NAD(+) = L-xylulose + NADH + H(+) [RHEA:16381] PMID:16310740
  Cofactors: Zn(2+)
